1-hexanol
Uraba lugens, Comparative Toxicogenomics Database, MeSH C036260

Effects on cell and tissue processes:
- [1-hexanol results in increased sensory perception of chemical stimulus] which results in increased positive regulation of neuronal action potential, in Sensilla, Olfactory Receptor Neurons (PMID 25937382)
- 1-hexanol results in increased sensory perception of chemical stimulus, in Sensilla, Olfactory Receptor Neurons (PMID 25937382)
